Mir139 (MGI:MGI:2676824)
GO-CAM causal activity model. Organism: Mus musculus.

Annotated activities:
- Mir139 acts causally upstream of or within post-transcriptional regulation of gene expression [direct assay: PMID 19883627]
- Mir139 acts causally upstream of or within cellular response to lipopolysaccharide [direct assay: PMID 21247879]
Other statements:
- Mir139 (part of RISC complex) [direct assay: PMID 23185045]